TIAL1: innate immunity interactions
Curated in InnateDB. Organism: Homo sapiens.

ATP5B interacts with TIAL1 (transcriptional regulation; TIAL1 rna, ATP5B rna). coimmunoprecipitation, epithelial cell, cervical cancer cell line, PMID 16890199
Complex of 3 interactors (physical association; TIAL1 rna). coimmunoprecipitation, epithelial cell, cervical cancer cell line, PMID 16581801
Complex of 4 interactors (physical association). anti bait coimmunoprecipitation, epithelial cell, cervical cancer cell line, PMID 22912779
DUSP1 interacts with TIAL1 (physical association; DUSP1 rna). affinity chromatography technology, epithelial cell, cervical cancer cell line, PMID 18490444; coimmunoprecipitation, epithelial cell, cervical cancer cell line, PMID 18490444
ELAVL1 interacts with TIAL1 (physical association; TIAL1 rna). affinity chromatography technology, epithelial cell, cervical cancer cell line, PMID 17620417
ELAVL1 interacts with TIAL1 (physical association; TIAL1 rna). coimmunoprecipitation, epithelial cell, cervical cancer cell line, PMID 17620417; affinity chromatography technology, epithelial cell, cervical cancer cell line, PMID 17620417
HMOX1 interacts with TIAL1 (physical association; TIAL1 rna, HMOX1 rna). coimmunoprecipitation, fibroblast, lung cell line, PMID 19289500
HNRNPD interacts with TIAL1 (physical association; TIAL1 rna). coimmunoprecipitation, epithelial cell, cervical cancer cell line, PMID 17620417
HNRNPD interacts with TIAL1 (physical association; TIAL1 rna). coimmunoprecipitation, epithelial cell, cervical cancer cell line, PMID 17620417; affinity chromatography technology, epithelial cell, cervical cancer cell line, PMID 17620417
IL8 interacts with TIAL1 (physical association). coimmunoprecipitation, epithelial cell, breast carcinoma cell, PMID 15514971
ILF3 interacts with TIAL1 (physical association; TIAL1 rna). coimmunoprecipitation, epithelial cell, cervical cancer cell line, PMID 17620417; affinity chromatography technology, epithelial cell, cervical cancer cell line, PMID 17620417
KHSRP interacts with TIAL1 (physical association; TIAL1 rna, KHSRP rna). coimmunoprecipitation, epithelial cell, cervical cancer cell line, PMID 17620417; affinity chromatography technology, epithelial cell, cervical cancer cell line, PMID 17620417
MYC interacts with TIAL1 (physical association; TIAL1 rna, MYC rna). coimmunoprecipitation, epithelial cell, cervical cancer cell line, PMID 17620417
TIA1 interacts with TIAL1 (transcriptional regulation; TIAL1 rna). coimmunoprecipitation, epithelial cell, cervical cancer cell line, PMID 17620417; affinity chromatography technology, epithelial cell, cervical cancer cell line, PMID 17620417
TIAL1 physically associates with TIAL1 (physical association; TIAL1 as self, TIAL1 as self; TIAL1 rna, TIAL1 rna). coimmunoprecipitation, epithelial cell, cervical cancer cell line, PMID 17620417; affinity chromatography technology, epithelial cell, cervical cancer cell line, PMID 17620417
Ubiquitination reaction involving TIAL1 and UBB (ubiquitination reaction). deubiquitinase assay, T cell, T-lymphocyte cell line, PMID 24816145